# Interleukin-27 receptor-ligand complex
Organism: Homo sapiens
Complex Portal accession: CPX-8836
Also called: IL-27-WSX-1-IL-27RA complex; IL-27-WSX-1-gp130 complex; IL-27A-IL-27B-receptor complex; IL-27-IL-6RB-IL-27RA complex
Assembly: Heterotetramer

Transmembrane complex formed on the binding of the dimeric, extracellular interleukin-27 (IL-27, CPX-8822) to its receptor composed of IL-6RB (gp130) and the IL-27RA chains. Ligand binding results in the assembly of the complete complex, inducing the transphosphorylation of JAK1/2 molecules and phosphorylation of the cytoplasmic tails of the receptors. STAT monomers bind to the phosphorylated site of the receptor and are phosphorylated by JAK. Phosphorylated STATs dissociate from the receptors, dimerize, and translocate into the nucleus where they induce the transcription of target genes. IL-27 activation of STATs is dependent on the cell-type and activation state, for example, STAT1, STAT3, STAT5 and low amounts of STAT4 are activated by IL-27 in CD4+ cells. IL-27 induction of T helper 1 (Th1) differentiation is thought to occur through the p38 MAPK/T-bet and ICAM-1/LFA-1/ERK1/2 signaling cascade. A pleiotropic cytokine with both anti- and pro-inflammatory activity, IL-27 is capable of exerting both innate and adaptive immune responses. In myeloid cells, IL-27 possesses both pro-apoptotic functions and anti-apoptotic functions through activation of STAT1 and STAT3, respectively. Increases neuronal survival in various diseases and injuries of the central nervous system (CNS) and IL-27 binding to gp130 plays a critical role in reducing ischemia reperfusion injury through the activation of STAT3, to promote the expression of anti-apoptotic protein BCL2.

Properties: Complex composed of a four-alpha helical fold 28 kDa IL-27 (CPX-8822) bound to receptor components comprised of glycoprotein, gp130 (domains 1-3) and IL‐27RA (domains 1-2). IL‐27p28 interacts with EBI3 at site 1 and binds with high affinity to IL-27RA at site 2, and is further stabilized by electrostatic interactions between IL-27RA and EBI3. IL-27p28 binds to gp130 at site 3 via domains 1 and 2.

Gene Ontology: positive regulation of MAPK cascade (GO:0043410); cytokine binding (GO:0019955); interleukin-27 receptor activity (GO:0045509); interleukin-27-mediated signaling pathway (GO:0070106); positive regulation of interleukin-10 production (GO:0032733); negative regulation of apoptotic process (GO:0043066); protein tyrosine kinase activity (GO:0004713); receptor signaling pathway via JAK-STAT (GO:0007259); receptor complex (GO:0043235)

Components:
1. IL6ST (Interleukin-6 receptor subunit beta, UniProt P40189), 1 copy
2. EBI3 (Interleukin-27 subunit beta, UniProt Q14213), 1 copy
3. IL27RA (Interleukin-27 receptor subunit alpha, UniProt Q6UWB1), 1 copy
4. IL27 (Interleukin-27 subunit alpha, UniProt Q8NEV9), 1 copy

Disease: IL-27 is thought to protect the brain from ischemia reperfusion injury [EFO:0002687] induced neuronal apoptosis. IL-27 binding to gp130 increases the phosphorylation of STAT3 to promote the expression of Bcl2, an anti-apoptotis protein.
PDB structures: 7U7N, 8D85
EMDB maps: EMD-26382
Evidence: physical interaction evidence used in manual assertion (ECO:0000353); emdb:EMD-27247
References: PMID 17114427, PMID 36930708, PMID 35579417, PMID 26657115, PMID 35259821, PMID 32802395, PMID 28300844, PMID 34045653, PMID 35920255